Possible Homo sapiens genes, matched automatically to the figure's text: NF2, CRB3, MST1, PALS1, PATJ, AMOT, LATS1, LATS2, SCRIB

Caption: Regulation of Hippo-Yap1/Taz signaling by polarity complexes. The apical Crumbs and lateral Scrib complexes can sequester Yap1/Taz and the Hippo pathway kinases to prevent proliferation in polarized epithelial cells (left). Loss of polarity inactivates the Hippo pathway and releases Yap1/Taz to enter the nucleus to regulate proliferation (right). The Crumbs complex can also regulate SMADs to sensitize cells to epithelial-mesenchymal transition.Abbreviations: Amot, angiomotin; Crb, Crumbs; EMT, epithelial-mesenchymal transition; Lats, large tumor suppressor; Mst, mammalian STE20-like protein kinase; NF, neurofibromin 2; Patj, Pals1-associated tight junction protein; Scrib, Scribble; Taz, transcriptional coactivator with PDZ binding motif; Yap, Yes-associated protein.
Paper: Emerging role of cell polarity proteins in breast cancer progression and metastasis. Sudipa June Chatterjee, et al. Breast Cancer (Dove Med Press). 2014;6:15-27. PMC3929326, F6
Pathway figure: Regulation of Hippo-Yap1/Taz signaling by polarity complexes
